Type: protein
Organism: Homo sapiens

Curated causal relations that act on it:
- PLK1 (Serine/threonine-protein kinase PLK1) down-regulates [this protein] by phosphorylation at Ser64 (PEGEGTEsTVITGVD), Ser46 (TEGNIDDsLIGGNAS).
  Evidence (PMID 12167714; Homo sapiens): Plk phosphorylates tctp on two serine residues. These results suggest that phosphorylation decreases the microtubule-stabilizing activity of tctp and promotes the increase in microtubule dynamics that occurs after metaphase

Regulated entity: TPT1
Identifier: P13693
Protein name: Translationally-controlled tumor protein